Pathway figure: Mutations in various genes in the JAK/STAT pathway (MPL, CRLF2, JAK1, JAK3, JAK2, LNK, SOCS1, STAT3) implicated in hematologic malignancies
Paper: Leveraging Cancer Genome Information in Hematologic Malignancies. Raajit Rampal, et al. J Clin Oncol. 2013 May 20;31(15):1885-1892. PMC5795664, F4
Text mining of the figure suggests these Homo sapiens genes: MPL, CRLF2, JAK1, JAK2, SOCS1, JAK3, STAT3
